# Dicycloverine (INN)
KEGG drug D07820
Also called: Dicyclomine; Dicymine (TN)

Properties:
* Formula: C19H35NO2
* Exact mass: 309.2668
* Mol weight: 309.49

Efficacy:
* Antispasmodic, Muscarinic acetylcholine receptor antagonist

Targets:
* CHRM1
* CHRM3
* CHRM2

Pathways of the targets:
* Calcium signaling pathway (hsa04020)
* cAMP signaling pathway (hsa04024)
* Neuroactive ligand-receptor interaction (hsa04080)
* Cholinergic synapse (hsa04725)
* Salivary secretion (hsa04970)
* Gastric acid secretion (hsa04971)
* Pancreatic secretion (hsa04972)

Class:
* Neuropsychiatric agent
* DG01491  Muscarinic cholinergic receptor antagonist

Classification:
* Anatomical Therapeutic Chemical (ATC) classification > A ALIMENTARY TRACT AND METABOLISM > A03 DRUGS FOR FUNCTIONAL GASTROINTESTINAL DISORDERS > A03A DRUGS FOR FUNCTIONAL GASTROINTESTINAL DISORDERS > A03AA Synthetic anticholinergics, esters with tertiary amino group > A03AA07 Dicycloverine
* Risk category of Japanese OTC drugs > Second-class OTC drugs > Inorganic and organic chemicals > Dicycloverine
* Drug groups > Neuropsychiatric agent > DG01491  Muscarinic cholinergic receptor antagonist > DG00032  Dicycloverine
* Target-based classification of drugs > G Protein-coupled receptors > Rhodopsin family > Acetylcholine (muscarinic) > CHRM1
* Target-based classification of drugs > G Protein-coupled receptors > Rhodopsin family > Acetylcholine (muscarinic) > CHRM2
* Target-based classification of drugs > G Protein-coupled receptors > Rhodopsin family > Acetylcholine (muscarinic) > CHRM3

Comment:
* Same as: C06951
* ATC code: A03AA07
* Chemical structure group: DG00032
* Product (DG00032): D00717<US>

Cross-references:
* CAS: 77-19-0
* PubChem: 96024517
* ChEBI: 4514
* LigandBox: D07820
* J-GLOBAL: J4.195E
